Biosynthesis of trifolitoxin in Rhizobium leguminosarum

Organism: Rhizobium leguminosarum (NCBI taxon 384)
Biosynthetic class: ribosomal, RiPP (RiPP type LAP)
Locus: L06719.1
Annotation: completeness unknown, quality questionable.

Compounds
- trifolitoxin

Genes, in cluster order
- tfxA (AAA26363.1; 42 aa, + strand): trifolitoxin
- tfxB (AAA26364.1; 373 aa, + strand). predicted role: biosynthetic; domains Trifolitoxin_RRE, PF00881
- tfxC (AAA26365.1; 356 aa, + strand)
- tfxD (AAA26366.1; 416 aa, + strand)
- tfxE (AAA26367.1; 252 aa, + strand). predicted role: biosynthetic; domains YcaO
- tfxF (AAA26368.1; 258 aa, + strand)
- tfxG (AAA26369.1; 261 aa, + strand)

References: PMID 8509324